tianeptine
Cricetinae, Comparative Toxicogenomics Database, MeSH C050504

Tianeptine results in increased expression of protein:
- GPT (PMID 2818624)

Interactions in context:
- Dexamethasone promotes the reaction [tianeptine results in increased expression of GPT protein] (PMID 2818624)
- Piperonyl Butoxide inhibits the reaction [tianeptine results in increased expression of GPT protein] (PMID 2818624)

Effects on cell and tissue processes:
- tianeptine results in increased glutathione metabolic process, in Liver (PMID 2818624)
- [tianeptine results in increased glutathione metabolic process] which results in decreased abundance of Glutathione, in Liver (PMID 2818624)
- Dexamethasone promotes the reaction [tianeptine results in increased protein modification process], in Liver (PMID 2818624)
- Piperonyl Butoxide inhibits the reaction [tianeptine results in increased protein modification process], in Liver (PMID 2818624)
- tianeptine results in increased protein modification process, in Liver (PMID 2818624)
- tianeptine results in increased protein modification process, in Lung (PMID 2818624)
- tianeptine results in increased protein modification process, in Kidney (PMID 2818624)
